Relations of Homo sapiens CCDC80 in Comparative Toxicogenomics Database, through Pathway Commons
Gene-to-gene relations here were derived automatically, often by joining two papers through a shared chemical. They need not mean that one gene acts on the other.

CCDC80 has its expression controlled by NOG [PMID 27188386]; TGFB1 [PMID 30165855].
CCDC80 is affected by 17beta-estradiol [PMID 22574217, 30165855]; 2,3,7,8-tetrachlorodibenzodioxine [PMID 21570461, 26377647, 36370075]; 4,4'-sulfonyldiphenol [PMID 34186270]; 8-Br-cAMP [PMID 22079614]; Bisphenol B [PMID 34186270]; CGP 52608 [PMID 28238834]; Copper [PMID 20971185]; Didecyldimethylammonium [PMID 32763356]; Lactic Acid [PMID 30851411]; N(alpha)-methyl-L-tryptophan [PMID 31054353]; Resveratrol [PMID 25888808]; S-(1,2-dichlorovinyl)-L-cysteine [PMID 33725128, 35811015]; all-trans-retinoic acid [PMID 21934132]; aristolochic acid A [PMID 33212167]; benzo[a]pyrene [PMID 21569818, 22178795, 27901495, 32234424, 32417428]; bilirubin IXalpha [PMID 20196124]; bisphenol A [PMID 22576693, 30951980, 32145629, 34186270]; bisphenol F [PMID 34186270]; butanal [PMID 26079696]; calcitriol [PMID 26485663]; cisplatin [PMID 27392435]; copper(II) oxide [PMID 22077320]; dioxygen [PMID 20042640]; dorsomorphin [PMID 27188386]; doxorubicin [PMID 29803840].
CCDC80 is affected by entinostat [PMID 26272509, 27188386]; formaldehyde [PMID 23649840]; lipopolysaccharide [PMID 35811015]; nickel sulfate [PMID 22714537]; silicon dioxide [PMID 25895662]; sodium arsenite [PMID 22714537, 34032870]; sulforaphane [PMID 31838189]; trichostatin A [PMID 24935251, 26272509, 27188386]; valproic acid [PMID 23179753, 25979313, 26272509, 27188386].
CCDC80 is in a complex with RORA.